Thermodynamics of the reactions of alkaline phosphatase (EC 3.1.3.1), NIST TECRDB

phospho-L-arginine(aq) + H2O(l) = L-arginine(aq) + orthophosphate(aq)
  Meyerhof O.; Schulz W.; Biochem. Z.; 281 292 (1935). Method: calorimetry. Buffer: phosphate.
  - ΔH -31.0 kJ/mol, T 293.15 K
phosphocreatine(aq) + H2O(l) = creatine(aq) + orthophosphate(aq)
  Meyerhof O.; Schulz W.; Biochem. Z.; 281 292 (1935). Method: calorimetry. Buffer: phosphate.
  - ΔH -44.8 kJ/mol, T 293.15 K
phosphocreatine(aq) + H2O(l) = creatine(aq) + orthophosphate(aq)
  Pin P.; J. Chim. Phys.; 62 591 (1965). Method: calorimetry. Buffer: Tris (0.1 mol dm-3).
  - ΔH -35.6 kJ/mol, T 298.15 K, pH 9.0
phosphocreatine(aq) + H2O(l) = creatine(aq) + orthophosphate(aq)
  Woledge R.C.; Cold Spring Harbor Symp. Quant. Biol.; 37 629 (1972). Method: calorimetry. Buffer: histidine + ammonia.
  - ΔH -20.0 kJ/mol, T 298.15 K, pH 6.10
  - ΔH -28.0 kJ/mol, T 298.15 K, pH 7.10
  - ΔH -34.0 kJ/mol, T 298.15 K, pH 7.78
  - ΔH -37.5 kJ/mol, T 298.15 K, pH 8.33
  - ΔH -40.0 kJ/mol, T 298.15 K, pH 8.73
phosphocreatine(aq) + H2O(l) = creatine(aq) + orthophosphate(aq)
  Woledge R.C.; Reilly P.J.; Biophys. J.; 54 97 (1987). Method: calorimetry. Buffer: Tris (0.025 mol dm-3) or carnosine (0.010 mol dm-3).
  - ΔH 43 kJ/mol, T 273.15 K, pH 8.0
  - ΔH 42 kJ/mol, T 298.15 K, pH 8.0
  - ΔH 44 kJ/mol, T 310.15 K, pH 8.0
(R)-3-phosphoglycerate(aq) + H2O(l) = (R)-glycerate(aq) + orthophosphate(aq)
  Meyerhof O.; Schulz W.; Biochem. Z.; 281 292 (1935). Method: calorimetry. Buffer: phosphate.
  - ΔH -34.5 kJ/mol, T 293.15 K
(R)-3-phosphoglycerate(aq) + H2O(l) = (R)-glycerate(aq) + orthophosphate(aq)
  Guynn R.W.; Arch. Biochem. Biophys.; 218 14 (1982). Method: spectrophotometry. Buffer: potassium phosphate (0.025 mol dm-3).
  - K' 294, T 311.15 K, pH 7, pMg 3, I 0.25 M, rating A
  - K' 336, T 311.15 K, pH 7, pMg 3, I 0.25 M, rating A
  - K' 319, T 311.15 K, pH 7, pMg 3, I 0.25 M, rating A
  - K' 310, T 311.15 K, pH 7, pMg 2.32, I 0.25 M, rating A
  - K' 294, T 311.15 K, pH 7, pMg 2.04, I 0.25 M, rating A
  - K' 338, T 311.15 K, pH 6.95, pMg 3, I 0.25 M, rating A
  - K' 301, T 311.15 K, pH 6.92, pMg 2.4, I 0.25 M, rating A
  - K' 260, T 311.15 K, pH 6.89, pMg 2.15, I 0.25 M, rating A
  - K' 297, T 311.15 K, pH 6.93, pMg 2.4, I 0.25 M, rating A
  - K' 307, T 311.15 K, pH 6.73, pMg 3, I 0.25 M, rating A
  - K' 269, T 311.15 K, pH 7, pMg 2.32, I 0.25 M, rating A
  - K' 298, T 311.15 K, pH 6.91, I 0.25 M, rating A
  - K' 247, T 311.15 K, pH 6.87, pMg 2, I 0.25 M, rating A
  - K' 290, T 311.15 K, pH 6.92, I 0.25 M, rating A
  - K' 303, T 311.15 K, pH 7, pMg 2.04, I 0.25 M, rating A
  - K' 255, T 311.15 K, pH 6.9, pMg 2.15, I 0.25 M, rating A
  - K' 332, T 311.15 K, pH 7, pMg 4, I 0.25 M, rating A
  - K' 270, T 311.15 K, pH 6.88, pMg 2, I 0.25 M, rating A
  - K' 384, T 311.15 K, pH 6.96, pMg 3, I 0.25 M, rating A
  - K' 341, T 311.15 K, pH 6.86, I 0.25 M, rating A
  - K' 288, T 311.15 K, pH 6.95, I 0.25 M, rating A
  - K' 306, T 311.15 K, pH 6.72, pMg 3, I 0.25 M, rating A
phosphoenolpyruvate(aq) + H2O(l) = pyruvate(aq) + orthophosphate(aq)
  Meyerhof O.; Schulz W.; Biochem. Z.; 281 292 (1935). Method: calorimetry. Buffer: phosphate.
  - ΔH -35.4 kJ/mol, T 293.15 K
phosphoenolpyruvate(aq) + H2O(l) = pyruvate(aq) + orthophosphate(aq)
  03GOL/TEW Method: calorimetry.
  - T 298.15 K, pH 7.62, I 0.33 M, rating A
4-nitrophenyl phosphate(aq) + H2O(l) = 4-nitrophenol(aq) + orthophosphate(aq)
  Ohlmeyer P.; Shatas R.; Arch. Biochem. Biophys.; 36 411 (1952). Method: calorimetry. Buffer: barbital + acetate (0.02 mol dm-3).
  - ΔH -19.0 kJ/mol, T 302.15 K, pH 9.6
4-nitrophenyl phosphate(aq) + H2O(l) = 4-nitrophenol(aq) + orthophosphate(aq)
  Anthony C.M.; "Enthalpimetric Enzyme Assay"; Thesis Pennsylvania State University (1987). Method: calorimetry. Buffer: carbonate + hydrogen carbonate.
  - ΔH -11.9 kJ/mol, T 298.15 K, pH 10.4
4-nitrophenyl phosphate(aq) + H2O(l) = 4-nitrophenol(aq) + orthophosphate(aq)
  Rekharsky M.V.; Tishchenko S.A.; Vestn. Mosk. Univ. Ser. 2 Khim.; 32 460 (1992). Method: calorimetry. Buffer: Tris (0.05 mol dm-3) + HCl.
  - ΔH -43.2 kJ/mol, T 298.15 K, pH 8.50
phosphoguanidinoacetate(aq) + H2O(l) = guanidinoacetate(aq) + orthophosphate(aq)
  Pin P.; J. Chim. Phys.; 62 591 (1965). Method: calorimetry. Buffer: Tris (0.1 mol dm-3).
  - ΔH -30.1 kJ/mol, T 298.15 K, pH 9.0
phosphotaurocyamine(aq) + H2O(l) = taurocyamine(aq) + orthophosphate(aq)
  Pin P.; J. Chim. Phys.; 62 591 (1965). Method: calorimetry. Buffer: Tris (0.1 mol dm-3).
  - ΔH -31.0 kJ/mol, T 298.15 K, pH 9.0
pyrophosphate(aq) + H2O(l) = 2 orthophosphate(aq)
  Wu C.-H.; Witonsky R.J.; George P.; Rutman R.J.; J. Am. Chem. Soc.; 89 1987 (1967). Method: calorimetry. Buffer: none.
  - ΔH -15.5 kJ/mol, T 298.15 K, pH 6.76
  - ΔH -14.6 kJ/mol, T 298.15 K, pH 6.88
  - ΔH -16.3 kJ/mol, T 298.15 K, pH 6.89
  - ΔH -14.6 kJ/mol, T 298.15 K, pH 6.93
pyrophosphate(aq) + H2O(l) = 2 orthophosphate(aq)
  Romero P.J.; de Meis L.; J. Biol. Chem.; 264 7869 (1989). Method: chromatography and radioactivity.
  - K' 1340, T 308.15 K, pH 6, pMg 2, rating B
  - K' 15000, T 308.15 K, pH 6.1, pMg 2.72, rating B
  - K' 1300, T 308.15 K, pH 6.1, pMg 2, rating B
  - K' 420, T 308.15 K, pH 6.1, pMg 1.44, rating B
  - K' 130, T 308.15 K, pH 6.1, pMg 1, rating B
  - K' 838, T 308.15 K, pH 6.53, pMg 2, rating B
  - K' 301, T 308.15 K, pH 6.97, pMg 2, rating B
  - K' 290, T 308.15 K, pH 7, pMg 2, rating B
  - K' 160, T 308.15 K, pH 7, pMg 1.72, rating B
  - K' 100, T 308.15 K, pH 7, pMg 1.38, rating B
  - K' 14, T 308.15 K, pH 7.2, pMg 2.1, rating B
  - K' 1400, T 308.15 K, pH 7.8, pMg 3, rating B
  - K' 330, T 308.15 K, pH 7.8, pMg 2.38, rating B
  - K' 83, T 308.15 K, pH 7.8, pMg 1.38, rating B
  - K' 112, T 308.15 K, pH 7.8, pMg 1.3, rating B
  - K' 346, T 308.15 K, pH 8, pMg 3.05, rating B
  - K' 218, T 293.2 K, pH 7.8, pMg 1.3, rating B
  - K' 158, T 299.9 K, pH 7.8, pMg 1.3, rating B
  - K' 128, T 302.3 K, pH 7.8, pMg 1.3, rating B
  - K' 256, T 308.15 K, pH 7.2, pMg 2.1, rating B
  - K' 73, T 308.15 K, pH 6.1, pMg 0.7, rating B
  - K' 590, T 308.15 K, pH 7.8, pMg 2.68, rating B
  - K' 0.9, T 308.15 K, pH 7, pMg 2.1, rating B
  - K' 3100, T 308.15 K, pH 6.1, pMg 2.38, rating B
  - K' 1600, T 308.15 K, pH 7.8, pMg 3, rating B
  - K' 458, T 302.3 K, pH 7.8, pMg 2, rating B
  - K' 127, T 308.15 K, pH 8.83, pMg 2, rating B
  - K' 3700, T 308.15 K, pH 7, pMg 3, rating B
  - K' 180, T 308.15 K, pH 7.8, pMg 2, rating B
  - K' 313, T 308.15 K, pH 7.8, pMg 2, rating B
  - K' 20000, T 308.15 K, pH 7, pMg 3.15, rating B
  - K' 357, T 308.15 K, pH 7.8, pMg 2, rating B
  - K' 867, T 293.2 K, pH 7.8, pMg 2, rating B
  - K' 0.2, T 308.15 K, pH 8, pMg 3.05, rating B
  - K' 549, T 299.9 K, pH 7.8, pMg 2, rating B
  - K' 58, T 308.15 K, pH 7, pMg 1, rating B
  - K' 3900, T 308.15 K, pH 7, pMg 3, rating B
  - K' 82, T 313.2 K, pH 7.8, pMg 1.3, rating B
  - K' 490, T 308.15 K, pH 7, pMg 2.38, rating B
  - K' 184, T 308.15 K, pH 7.8, pMg 2, rating B
  - K' 100, T 308.15 K, pH 7.8, pMg 1.3, rating B
pyrophosphate(aq) + H2O(l) = 2 orthophosphate(aq)
  Stiller M.; Diamondstone T.; Witonsky R.; Baltimore D.; Rutman R.J.; George P.; Fed. Proc. Fed. Am. Soc. Exp. Biol.; 24 363 (1965). Method: paper chromatography and radioactivity. Buffer: Tris + maleate.
  - K' 69000, T 298.15 K, pH 7.3, rating D
4-nitrophenyl phenylphosphonate(aq) + H2O(l) = 4-nitrophenol(aq) + phenylphosphonate(aq)
  Labadie M.; Debord J.; Breton J.-C.; Biochimie; 61 1091 (1979). Method: calorimetry. Buffer: Tris + HCl.
  - ΔH -72.2 kJ/mol, T 303.15 K, pH 8.0
GDP(aq) + 2 H2O(l) = guanosine(aq) + 2 orthophosphate(aq)
  Hinz H.J.; Pollwein P.; Schmidt R.; Zimmerman F.; Arch. Biochem. Biophys.; 212 72 (1981). Method: calorimetry. Buffer: Tris and Hepes.
  - ΔH -43.6 kJ/mol, T 298.15 K, pH 8.0
  - ΔH -42.8 kJ/mol, T 298.15 K, pH 9.0
  - ΔH -69.2 kJ/mol, T 298.15 K, pH 9.0
GMP(aq) + H2O(l) = guanosine(aq) + orthophosphate(aq)
  Hinz H.J.; Pollwein P.; Schmidt R.; Zimmerman F.; Arch. Biochem. Biophys.; 212 72 (1981). Method: calorimetry. Buffer: Tris and Hepes.
  - ΔH 2.7 kJ/mol, T 298.15 K, pH 9.0
  - ΔH 2.6 kJ/mol, T 298.15 K, pH 9.0
GTP(aq) + 3 H2O(l) = guanosine(aq) + 3 orthophosphate(aq)
  Hinz H.J.; Pollwein P.; Schmidt R.; Zimmerman F.; Arch. Biochem. Biophys.; 212 72 (1981). Method: calorimetry. Buffer: Tris and Hepes.
  - ΔH -90.0 kJ/mol, T 298.15 K, pH 8.0
  - ΔH -88.7 kJ/mol, T 298.15 K, pH 9.0
  - ΔH -141.8 kJ/mol, T 298.15 K, pH 9.0
  - ΔH -141.6 kJ/mol, T 308.15 K, pH 9.0
1-naphthyl phosphate(aq) + H2O(l) = 1-naphthol(aq) + orthophosphate(aq)
  Anthony C.M.; "Enthalpimetric Enzyme Assay"; Thesis Pennsylvania State University (1987). Method: calorimetry. Buffer: carbonate + hydrogen carbonate.
  - ΔH -6.53 kJ/mol, T 298.15 K, pH 10.4
phenyl phosphate(aq) + H2O(l) = phenol(aq) + orthophosphate(aq)
  Anthony C.M.; "Enthalpimetric Enzyme Assay"; Thesis Pennsylvania State University (1987). Method: calorimetry. Buffer: carbonate + hydrogen carbonate.
  - ΔH -7.45 kJ/mol, T 298.15 K, pH 10.4
D-fructose 6-phosphate(aq) + H2O(l) = D-fructose(aq) + orthophosphate(aq)
  Tewari Y.B.; Steckler D.K.; Goldberg R.N.; Gitomer W.L.; J. Biol. Chem.; 263 3670 (1988). Method: calorimetry. Buffer: Tris.
  - ΔH -7.43 kJ/mol, T 298.15 K, pH 8.85
  - ΔH -7.58 kJ/mol, T 304.80 K, pH 8.85
  - ΔH -5.52 kJ/mol, T 311.15 K, pH 7.87
  - ΔH -6.70 kJ/mol, T 311.15 K, pH 8.42
  - ΔH -6.90 kJ/mol, T 311.15 K, pH 8.54
  - ΔH -6.82 kJ/mol, T 311.15 K, pH 8.62
  - ΔH -8.08 kJ/mol, T 311.15 K, pH 8.8
  - ΔH -8.52 kJ/mol, T 311.15 K, pH 8.8
  - ΔH -9.25 kJ/mol, T 311.15 K, pH 8.8
  - ΔH -7.99 kJ/mol, T 311.15 K, pH 8.8
  - ΔH -7.07 kJ/mol, T 311.15 K, pH 8.8
  - ΔH -7.29 kJ/mol, T 311.15 K, pH 8.8
  - ΔH -6.95 kJ/mol, T 311.15 K, pH 8.99
D-fructose 6-phosphate(aq) + H2O(l) = D-fructose(aq) + orthophosphate(aq)
  Tewari Y.B.; Steckler D.K.; Goldberg R.N.; Gitomer W.L.; J. Biol. Chem.; 263 3670 (1988). Method: enzymatic assay and chromatography. Buffer: Tris (0.1 mol dm-3) + HCl.
  - K' 262, T 298.15 K, pH 8.4, I 0.29 M, rating A
D-fructose 6-phosphate(aq) + H2O(l) = D-fructose(aq) + orthophosphate(aq)
  Meyerhof O.; Green H.; J. Biol. Chem.; 178 655 (1949). Method: chemical analysis.
  - K' 124, T 311.15 K, pH 8.5, rating C
D-glucose 6-phosphate(aq) + H2O(l) = D-glucose(aq) + orthophosphate(aq)
  Tewari Y.B.; Steckler D.K.; Goldberg R.N.; Gitomer W.L.; J. Biol. Chem.; 263 3670 (1988). Method: calorimetry. Buffer: Tris + (HCl or HNO3).
  - ΔH 0.99 kJ/mol, T 298.15 K, pH 8.9
  - ΔH 0.94 kJ/mol, T 298.15 K, pH 8.9
  - ΔH 0.76 kJ/mol, T 304.80 K, pH 8.9
  - ΔH 2.46 kJ/mol, T 311.15 K, pH 7.87
  - ΔH 1.17 kJ/mol, T 311.15 K, pH 8.53
  - ΔH 1.09 kJ/mol, T 311.15 K, pH 8.58
  - ΔH 1.37 kJ/mol, T 311.15 K, pH 8.68
  - ΔH 0.47 kJ/mol, T 311.15 K, pH 8.8
  - ΔH 0.42 kJ/mol, T 311.15 K, pH 8.8
  - ΔH 0.80 kJ/mol, T 311.15 K, pH 8.8
  - ΔH 1.17 kJ/mol, T 311.15 K, pH 8.8
  - ΔH 0.18 kJ/mol, T 311.15 K, pH 8.83
  - ΔH -0.44 kJ/mol, T 311.15 K, pH 8.83
  - ΔH 0.95 kJ/mol, T 311.15 K, pH 9.15
D-glucose 6-phosphate(aq) + H2O(l) = D-glucose(aq) + orthophosphate(aq)
  Lawson J.W.R.; Guynn R.W.; Cornell N.; Veech R.L.; in "Gluconeogenesis: Its Regulation in Mammalian Species"; R.W. Hanson and M.A. Mehlman eds.; John Wiley and Sons New York (1976) pp. 481-512. Method: enzymatic assay; spectrophotometry. Buffer: phosphate (0.098 mol dm-3).
  - K' 110, T 310.15 K, pH 6.99, pMg 3, I 0.25 M, rating A
D-glucose 6-phosphate(aq) + H2O(l) = D-glucose(aq) + orthophosphate(aq)
  Lawson J.W.R.; Veech R.L.; J. Biol. Chem.; 254 6528 (1979). Method: enzymatic assay; spectrophotometry.
  - K' 109, T 310.15 K, pH 6.99, I 0.25 M, rating A
  - K' 110, T 310.15 K, pH 6.99, pMg 2.22, I 0.25 M, rating A
D-glucose 6-phosphate(aq) + H2O(l) = D-glucose(aq) + orthophosphate(aq)
  Atkinson M.R.; Johnson E.; Morton R.K.; Biochem. J.; 79 12 (1961). Method: enzymatic assay and spectrophotometry. Buffer: NaOH + HCl.
  - K' 263, T 298.15 K, pH 7, rating A
D-glucose 6-phosphate(aq) + H2O(l) = D-glucose(aq) + orthophosphate(aq)
  Romero P.J.; de Meis L.; J. Biol. Chem.; 264 7869 (1989). Method: chromatography and radioactivity. Buffer: Mops (0.10 mol dm-3) + KOH.
  - K' 55, T 308.15 K, pH 7, rating B
  - K' 56, T 308.15 K, pH 7, pMg 1, rating B
D-glucose 6-phosphate(aq) + H2O(l) = D-glucose(aq) + orthophosphate(aq)
  Ginodman L.M.; Biokhimiya; 19 666 (1954). Method: radioactivity.
  - K' 55, T 310.15 K, pH 8.2, rating B
D-glucose 6-phosphate(aq) + H2O(l) = D-glucose(aq) + orthophosphate(aq)
  Meyerhof O.; Green H.; J. Biol. Chem.; 178 655 (1949). Method: chemical analysis.
  - K' 62, T 311.15 K, pH 8.5, rating C
D-mannose 6-phosphate(aq) + H2O(l) = D-mannose(aq) + orthophosphate(aq)
  Tewari Y.B.; Steckler D.K.; Goldberg R.N.; Gitomer W.L.; J. Biol. Chem.; 263 3670 (1988). Method: calorimetry. Buffer: Tris.
  - ΔH 1.78 kJ/mol, T 298.15 K, pH 8.6
  - ΔH 1.48 kJ/mol, T 304.65 K, pH 8.6
  - ΔH 1.22 kJ/mol, T 310.15 K, pH 8.6
D-mannose 6-phosphate(aq) + H2O(l) = D-mannose(aq) + orthophosphate(aq)
  Meyerhof O.; Green H.; J. Biol. Chem.; 178 655 (1949). Method: chemical analysis.
  - K' 39, T 311.15 K, pH 8.5, rating C
D-ribose 5-phosphate(aq) + H2O(l) = D-ribose(aq) + orthophosphate(aq)
  Tewari Y.B.; Steckler D.K.; Goldberg R.N.; Gitomer W.L.; J. Biol. Chem.; 263 3670 (1988). Method: calorimetry. Buffer: Tris.
  - ΔH -5.03 kJ/mol, T 298.15 K, pH 8.4
  - ΔH -5.57 kJ/mol, T 304.65 K, pH 8.4
  - ΔH -5.76 kJ/mol, T 310.15 K, pH 8.4
D-ribulose 5-phosphate(aq) + H2O(l) = D-ribulose(aq) + orthophosphate(aq)
  Tewari Y.B.; Steckler D.K.; Goldberg R.N.; Gitomer W.L.; J. Biol. Chem.; 263 3670 (1988). Method: calorimetry. Buffer: Tris.
  - ΔH -11.96 kJ/mol, T 298.15 K, pH 8.5
  - ΔH -12.46 kJ/mol, T 304.65 K, pH 8.5
  - ΔH -13.07 kJ/mol, T 310.15 K, pH 8.5
AMP(aq) + H2O(l) = adenosine(aq) + orthophosphate(aq)
  Larson J.W.; Tewari Y.B.; Goldberg R.N.; J. Chem. Thermodyn. 25 73 (1993). Method: calorimetry. Buffer: Tris + HCl.
  - ΔH 2.44 kJ/mol, T 298.15 K, pH 8.02
  - ΔH 1.76 kJ/mol, T 298.15 K, pH 8.42
  - ΔH 0.55 kJ/mol, T 298.15 K, pH 8.85
  - ΔH 2.53 kJ/mol, T 304.55 K, pH 7.78
  - ΔH 3.50 kJ/mol, T 310.15 K, pH 7.62
AMP(aq) + H2O(l) = adenosine(aq) + orthophosphate(aq)
  Larson J.W.; Tewari Y.B.; Goldberg R.N.; J. Chem. Thermodyn. 25 73 (1993). Method: HPLC. Buffer: phosphate.
  - K' 189, T 298.15 K, pH 8.86, pMg 4.5, rating A
IMP(aq) + H2O(l) = inosine(aq) + orthophosphate(aq)
  Larson J.W.; Tewari Y.B.; Goldberg R.N.; J. Chem. Thermodyn. 25 73 (1993). Method: calorimetry. Buffer: Tris + HCl.
  - ΔH 1.54 kJ/mol, T 298.15 K, pH 8.15
  - ΔH -0.62 kJ/mol, T 298.15 K, pH 8.55
  - ΔH -1.89 kJ/mol, T 298.15 K, pH 9.14
  - ΔH -1.83 kJ/mol, T 304.55 K, pH 7.92
  - ΔH 2.30 kJ/mol, T 310.15 K, pH 7.81
IMP(aq) + H2O(l) = inosine(aq) + orthophosphate(aq)
  Larson J.W.; Tewari Y.B.; Goldberg R.N.; J. Chem. Thermodyn. 25 73 (1993). Method: HPLC. Buffer: phosphate.
  - K' 158, T 298.15 K, pH 8.55, pMg 4.44, rating A
ADP-3-(aq) + H2O(l) = AMP-2--(aq) + HPO4-2-(aq) + H+(aq)
  George P.; Trachtman M.; Witonsky R.J.; Fed. Proc. Fed. Am. Soc. Exp. Biol.; 28 903 (1969). Method: calorimetry.
  - T 298.15 K, pH 8.5, rating C
AMP-2--(aq) + H2O(l) = adenosine(aq) + HPO4-2-(aq)
  George P.; Trachtman M.; Witonsky R.J.; Fed. Proc. Fed. Am. Soc. Exp. Biol.; 28 903 (1969). Method: calorimetry.
  - T 298.15 K, pH 8.5, rating C
AMP-2--(aq) + H2O(l) = adenosine(aq) + HPO4-2-(aq)
  George P.; Witonsky R.J.; Trachtman M.; Wu C.; Dowart W.; Richman L.; Richman W.; Shurayh F.; Lentz B; Biochim. Biophys. Acta; 226 1 (1970). Method: chromatography and enzymatic assay.
  - K 48, T 298.15 K, I 0 M, rating C
phosphoenolpyruvate3-(aq) + H2O(l) = pyruvate-(aq) + HPO4-2-(aq)
  George P.; Witonsky R.J.; Trachtman M.; Wu C.; Dowart W.; Richman L.; Richman W.; Shurayh F.; Lentz B; Biochim. Biophys. Acta; 226 1 (1970). Method: calorimetry.
  - T 298.15 K, rating C
phosphorylcholine(aq) + H2O(l) = choline(aq) + orthophosphate(aq)
  Guynn R.W.; J. Biol. Chem.; 251 7162 (1976). Method: spectrophotometry. Buffer: Tris + HCl.
  - K' 40.1, T 311.15 K, pH 6.95, pMg 3.3, I 0.25 M, rating A
  - K' 34.1, T 311.15 K, pH 7.23, pMg 3.3, I 0.25 M, rating A
  - K' 32.4, T 311.15 K, pH 7.08, pMg 3.3, I 0.25 M, rating A
  - K' 31.6, T 311.15 K, pH 7.08, pMg 3.3, I 0.25 M, rating A
  - K' 26.7, T 311.15 K, pH 7.22, pMg 3.3, I 0.25 M, rating A
  - K' 24.1, T 311.15 K, pH 7.92, pMg 3.3, I 0.25 M, rating A
  - K' 25.5, T 311.15 K, pH 7.92, pMg 3.3, I 0.25 M, rating A
  - K' 44.6, T 311.15 K, pH 6.9, pMg 2.77, I 0.25 M, rating A
  - K' 37.4, T 311.15 K, pH 6.95, pMg 1.92, I 0.25 M, rating A
  - K' 40, T 311.15 K, pH 6.85, pMg 1.82, I 0.25 M, rating A
  - K' 43.3, T 311.15 K, pH 6.9, pMg 2.25, I 0.25 M, rating A
  - K' 45, T 311.15 K, pH 6.9, pMg 2.59, I 0.25 M, rating A
  - K' 44.7, T 311.15 K, pH 6.88, pMg 2.3, I 0.25 M, rating A
  - K' 33.6, T 311.15 K, pH 7.35, pMg 2.3, I 0.25 M, rating A
  - K' 36.5, T 311.15 K, pH 6.94, pMg 3.3, I 0.25 M, rating A
  - K' 49.6, T 311.15 K, pH 6.9, pMg 2.85, I 0.25 M, rating A
  - K' 49, T 311.15 K, pH 6.9, pMg 3.3, I 0.25 M, rating A
  - K' 34.4, T 311.15 K, pH 6.9, pMg 2.3, I 0.25 M, rating A
  - K' 34.6, T 311.15 K, pH 6.95, pMg 3.3, I 0.25 M, rating A
  - K' 39, T 311.15 K, pH 6.94, pMg 2.72, I 0.25 M, rating A
  - K' 36.8, T 311.15 K, pH 6.92, pMg 2.33, I 0.25 M, rating A
  - K' 49.9, T 311.15 K, pH 6.9, pMg 2.54, I 0.25 M, rating A
  - K' 43.1, T 311.15 K, pH 6.88, pMg 2.3, I 0.25 M, rating A
  - K' 36.9, T 311.15 K, pH 7.15, pMg 2.3, I 0.25 M, rating A
  - K' 33.5, T 311.15 K, pH 7.32, pMg 2.3, I 0.25 M, rating A
  - K' 34.4, T 311.15 K, pH 7.32, pMg 2.3, I 0.25 M, rating A
  - K' 39.9, T 311.15 K, pH 6.95, pMg 3.3, I 0.25 M, rating A
  - K' 29.9, T 311.15 K, pH 6.91, pMg 3.3, I 0.25 M, rating A
  - K' 28.2, T 311.15 K, pH 7.09, pMg 3.3, I 0.25 M, rating A
  - K' 37.3, T 311.15 K, pH 6.9, pMg 2.09, I 0.25 M, rating A
  - K' 39.4, T 311.15 K, pH 6.95, pMg 3.3, I 0.25 M, rating A
  - K' 38.3, T 311.15 K, pH 6.9, pMg 1.92, I 0.25 M, rating A
  - K' 44.5, T 311.15 K, pH 6.88, pMg 2.3, I 0.25 M, rating A
  - K' 35.7, T 311.15 K, pH 6.87, pMg 2.06, I 0.25 M, rating A
  - K' 37.6, T 311.15 K, pH 6.94, pMg 3.3, I 0.25 M, rating A
  - K' 38.9, T 311.15 K, pH 6.88, pMg 1.94, I 0.25 M, rating A
  - K' 30.4, T 311.15 K, pH 7.09, pMg 3.3, I 0.25 M, rating A
  - K' 46.9, T 311.15 K, pH 6.9, pMg 3.3, I 0.25 M, rating A
  - K' 41.3, T 311.15 K, pH 6.88, pMg 2.3, I 0.25 M, rating A
  - K' 51.4, T 311.15 K, pH 6.9, pMg 2.19, I 0.25 M, rating A
  - K' 31.3, T 311.15 K, pH 7.23, pMg 3.3, I 0.25 M, rating A
  - K' 36.1, T 311.15 K, pH 6.94, pMg 3.3, I 0.25 M, rating A
  - K' 34, T 311.15 K, pH 7.16, pMg 2.3, I 0.25 M, rating A
  - K' 21.6, T 311.15 K, pH 7.99, pMg 3.3, I 0.25 M, rating A
  - K' 39.3, T 311.15 K, pH 6.86, pMg 1.85, I 0.25 M, rating A
  - K' 35.9, T 311.15 K, pH 7.15, pMg 2.3, I 0.25 M, rating A
  - K' 28.9, T 311.15 K, pH 7.99, pMg 3.3, I 0.25 M, rating A
  - K' 39.9, T 311.15 K, pH 6.89, pMg 2.3, I 0.25 M, rating A
  - K' 36.8, T 311.15 K, pH 7.35, pMg 2.3, I 0.25 M, rating A
acetyl phosphate-2-(aq) + H2O(l) = acetate-(aq) + HPO4-2-(aq)
  George P.; Witonsky R.J.; Trachtman M.; Wu C.; Dowart W.; Richman L.; Richman W.; Shurayh F.; Lentz B; Biochim. Biophys. Acta; 226 1 (1970). Method: calorimetry.
  - T 298.15 K, rating C
D-fructose 1-phosphate(aq) + H2O(l) = D-fructose(aq) + orthophosphate(aq)
  Meyerhof O.; Green H.; J. Biol. Chem.; 178 655 (1949). Method: chemical analysis.
  - K' 53, T 311.15 K, pH 8.5, rating C
D-fructose 1,6-bisphosphate(aq) + H2O(l) = D-fructose 1-phosphate(aq) + orthophosphate(aq)
  Meyerhof O.; Green H.; J. Biol. Chem.; 178 655 (1949). Method: chemical analysis.
  - K' 14, T 311.15 K, pH 8.5, rating C
D-fructose 1,6-bisphosphate(aq) + H2O(l) = D-fructose 6-phosphate(aq) + orthophosphate(aq)
  Meyerhof O.; Green H.; J. Biol. Chem.; 178 655 (1949). Method: chemical analysis.
  - K' 6.3, T 311.15 K, pH 8.5, rating C
D-galactose 6-phosphate(aq) + H2O(l) = D-galactose(aq) + orthophosphate(aq)
  Meyerhof O.; Green H.; J. Biol. Chem.; 178 655 (1949). Method: chemical analysis.
  - K' 87, T 311.15 K, pH 8.5, rating C
L-O-phosphoserine(aq) + H2O(l) = L-serine(aq) + orthophosphate(aq)
  Romero P.J.; de Meis L.; J. Biol. Chem.; 264 7869 (1989). Method: chromatography and radioactivity.
  - K' 320, T 308.15 K, pH 5, rating B
  - K' 214, T 308.15 K, pH 5, pMg 2, rating B
  - K' 100, T 308.15 K, pH 6, pMg 2, rating B
  - K' 120, T 308.15 K, pH 6.1, pMg 2.3, rating B
  - K' 100, T 308.15 K, pH 6.1, pMg 1.72, rating B
  - K' 96, T 308.15 K, pH 6.1, pMg 1.3, rating B
  - K' 74, T 308.15 K, pH 6.1, pMg 0.76, rating B
  - K' 63, T 308.15 K, pH 7, rating B
  - K' 56, T 308.15 K, pH 7, pMg 3, rating B
  - K' 56, T 308.15 K, pH 7, pMg 2.72, rating B
  - K' 61, T 308.15 K, pH 7, pMg 2.3, rating B
  - K' 63, T 308.15 K, pH 7, pMg 2, rating B
  - K' 61, T 308.15 K, pH 7, pMg 1, rating B
  - K' 56, T 308.15 K, pH 7, pMg 0.7, rating B
  - K' 21, T 308.15 K, pH 7, pMg 2.1, rating B
  - K' 58, T 308.15 K, pH 7.2, pMg 2.1, rating B
  - K' 29, T 308.15 K, pH 7.2, pMg 2.1, rating B
  - K' 45, T 308.15 K, pH 7.8, rating B
  - K' 47, T 308.15 K, pH 7.8, pMg 3, rating B
  - K' 45, T 308.15 K, pH 7.8, pMg 2, rating B
  - K' 53, T 308.15 K, pH 8, pMg 2, rating B
  - K' 12, T 308.15 K, pH 8, pMg 3.05, rating B
  - K' 47, T 308.15 K, pH 9, rating B
  - K' 47, T 308.15 K, pH 10, rating B
  - K' 490, T 298.2 K, pH 7.8, pMg 1.3, rating B
  - K' 500, T 303.5 K, pH 7.8, pMg 2, rating B
  - K' 490, T 308.2 K, pH 7.8, pMg 2, rating B
  - K' 400, T 313.4 K, pH 7.8, pMg 2, rating B
  - K' 490, T 313.4 K, pH 7.8, pMg 1.3, rating B
  - K' 140, T 308.15 K, pH 6.1, pMg 3, rating B
  - K' 56, T 308.15 K, pH 7, rating B
  - K' 47, T 308.15 K, pH 8, rating B
  - K' 530, T 311 K, pH 7.8, pMg 1.3, rating B
  - K' 49, T 308.15 K, pH 7.8, pMg 1.3, rating B
  - K' 550, T 308.2 K, pH 7.8, pMg 1.3, rating B
  - K' 83, T 308.15 K, pH 6.1, pMg 1, rating B
  - K' 530, T 303.5 K, pH 7.8, pMg 1.3, rating B
  - K' 140, T 308.15 K, pH 6.1, rating B
  - K' 440, T 311 K, pH 7.8, pMg 2, rating B
  - K' 156, T 308.15 K, pH 6, rating B
  - K' 49, T 308.15 K, pH 7, rating B
  - K' 42, T 308.15 K, pH 8, pMg 3.05, rating B
  - K' 45, T 308.15 K, pH 7.8, pMg 1, rating B
  - K' 110, T 308.15 K, pH 6.1, pMg 2, rating B
  - K' 39, T 308.15 K, pH 7, pMg 2.3, rating B
  - K' 56, T 308.15 K, pH 7.2, pMg 2.1, rating B
  - K' 620, T 298.2 K, pH 7.8, pMg 2, rating B
  - K' 120, T 308.15 K, pH 6.1, pMg 2.68, rating B
  - K' 56, T 308.15 K, pH 7, pMg 2.68, rating B
  - K' 46, T 308.15 K, pH 7, pMg 1, rating B